Curated chemical-gene interactions, Comparative Toxicogenomics Database
Organism: Mus musculus

The compound results in decreased expression of protein:
- Atp5f1a, Bcl2l1, Ccnd1, Cdk2, Cdk4, Ctnnb1, Mki67, Ndufb8, Sdhb, Vim (PMID 36754215)

The compound results in increased expression of protein:
- Bad, Bax, Cdh1 (PMID 36754215)

Effects on cell and tissue processes:
- the compound results in increased apoptotic process, in Breast, Cell Line, Tumor (PMID 36754215)
- the compound results in decreased cell migration, in Breast, Cell Line, Tumor (PMID 36754215)
- the compound results in decreased cell population proliferation, in Breast, Cell Line, Tumor (PMID 36754215)
- the compound results in increased G1 phase, in Breast, Cell Line, Tumor (PMID 36754215)
- the compound results in decreased mitochondrial respiratory chain complex assembly, in Breast, Cell Line, Tumor (PMID 36754215)

Compound: isopimaric acid (MeSH C115138)
